Relations of Homo sapiens MT-ATP8 in HumanCyc, through Pathway Commons
Pathway Commons derived these pairs by rule from the database's reactions. Any PMIDs belong to those reactions, and may not test the pair.

MT-ATP8 catalyses a step that follows the step catalysed by AK1 [PMID 12110673]; AK2 [PMID 12110673]; AK3 [PMID 12110673]; AK4 [PMID 12110673]; AK5 [PMID 10215863, 12110673]; AK7 [PMID 12110673]; AK8 [PMID 12110673]; DNM1 [PMID 12110673]; DNM1L [PMID 12110673]; DNM2 [PMID 12110673]; DNM3 [PMID 12110673]; GUK1 [PMID 8663313, 12110673]; LHPP [PMID 12110673]; LSG1 [PMID 12110673]; MTG1 [PMID 12110673]; NADK [PMID 11594753, 12110673]; NAXD [PMID 12110673, 21994945]; NME1 [PMID 9924799, 12110673]; NME2 [PMID 9924799, 12110673]; NME2P1 [PMID 12110673]; NME3 [PMID 12110673]; NME4 [PMID 9098850, 12110673]; NME5 [PMID 12110673]; NME6 [PMID 12110673]; NME7 [PMID 12110673].
MT-ATP8 catalyses a step that follows the step catalysed by NOCT [PMID 12110673, 31147539]; NTPCR [PMID 12110673, 17291528]; PPA1 [PMID 12110673]; PPA2 [PMID 12110673]; PRUNE1 [PMID 12110673].
MT-ATP8 catalyses a step that precedes the step catalysed by ADCY1 [PMID 12110673]; ADCY10 [PMID 12110673]; ADCY2 [PMID 12110673]; ADCY3 [PMID 12110673]; ADCY4 [PMID 12110673]; ADCY5 [PMID 12110673]; ADCY6 [PMID 12110673]; ADCY7 [PMID 12110673]; ADCY8 [PMID 12110673]; ADCY9 [PMID 12110673]; CGAS [PMID 12110673, 30007416]; ENTPD1 [PMID 8529670, 8955160, 12110673]; ENTPD3 [PMID 12110673]; ENTPD8 [PMID 12110673]; NADK [PMID 11594753, 12110673]; NME1 [PMID 9924799, 12110673]; NME2 [PMID 9924799, 12110673]; NME2P1 [PMID 12110673]; NME3 [PMID 12110673]; NME4 [PMID 9098850, 12110673]; NME5 [PMID 12110673]; NME6 [PMID 12110673]; NME7 [PMID 12110673]; OAS1 [PMID 3753689, 12110673]; OAS2 [PMID 3350819, 12110673].
MT-ATP8 catalyses a step that precedes the step catalysed by OAS3 [PMID 3350819, 9880533, 12110673].